Organism: Homo sapiens
Type: enzyme
Location: Cytoplasmic
General function: Involved in hydrolase activity
Domains: GDA1_CD39 (PF01150)

Associated metabolites:
Inosinic acid; Uridine 5'-monophosphate; Uridine 5'-diphosphate; Guanosine diphosphate; Guanosine monophosphate; Phosphate; Water; IDP

Gene Ontology:
Function: hydrolase activity; catalytic activity

References:
PMID 15489334

Protein: ENTPD4 protein (gene ENTPD4, UniProt Q8NE73, HMDBP03208, locus 8p21.3)